cyclohexyl methylphosphonofluoridate
Rattus norvegicus, Comparative Toxicogenomics Database, MeSH C053914

Cyclohexyl methylphosphonofluoridate results in decreased activity of protein:
- Ache (PMID 16025528)

Interactions in context:
- 1-(4-carbamoylpyridinium)-4-(4-hydroxyiminomethylpyridinium)but-2-ene inhibits the reaction [cyclohexyl methylphosphonofluoridate results in decreased activity of ACHE protein] (PMID 19778210)
- asoxime chloride inhibits the reaction [cyclohexyl methylphosphonofluoridate results in decreased activity of ACHE protein] (PMID 16025528, 18547554, 19778210)
- Obidoxime Chloride inhibits the reaction [cyclohexyl methylphosphonofluoridate results in decreased activity of ACHE protein] (PMID 19778210)

Effects on cell and tissue processes:
- 1,4-bis(4-hydroxyiminomethylpyridinium)butane dibromide inhibits the reaction [cyclohexyl methylphosphonofluoridate results in increased neuron death] (PMID 17685413)
- [asoxime chloride co-treated with Atropine] inhibits the reaction [cyclohexyl methylphosphonofluoridate results in increased neuron death] (PMID 17685413)
- cyclohexyl methylphosphonofluoridate results in increased neuron death (PMID 17685413)
- K075 compound inhibits the reaction [cyclohexyl methylphosphonofluoridate results in increased neuron death] (PMID 17685413)
- Obidoxime Chloride inhibits the reaction [cyclohexyl methylphosphonofluoridate results in increased neuron death] (PMID 17685413)
- Atropine inhibits the reaction [cyclohexyl methylphosphonofluoridate promotes the reaction [Acetylcholine results in increased smooth muscle contraction]], in Lung (PMID 28743514)
- cyclohexyl methylphosphonofluoridate promotes the reaction [Acetylcholine results in increased smooth muscle contraction], in Lung (PMID 28743514)
